# slt

Organism: Escherichia coli K-12 MG1655
Source: RegulonDB 14.5
Location: 4630733-4632670, forward strand
Promoter sequences: the transcription start is the capital letter

Genes in order:
1. slt (b4392): soluble lytic murein transglycosylase

Transcription units:
- slt, from promoter sltp7 (sigma32), start -33 from slt, sequence cgtaacgtggcgtaaacggcaatgactggttagcataaatctattacgcggcatgacgctGcattgatgtatttacactta; activated by CpxR-phosphorylated. Weak evidence.
